Complex: HPF1-PARP1 complex
Species: Homo sapiens
Database: CORUM
Description: HPF1 forms a complex with PARP-1 and is recruited to DNA lesions in a PARP-1-dependent manner, but independently of PARP-1 catalytic ADP-ribosylation activity. HPF1 promotes PARP-1-dependent in-trans ADP-ribosylation of histones and limits DNA damage-induced hyper-automodification of PARP-1.
Synonyms: HPF1-PARP1-nucleosome complex
Functions: chromatin; chromatin binding; nucleus; DNA damage response; regulation of protein ADP-ribosylation
Drugs: The anti-cancer drug olaparib cotraps the HPF1-PARP1 complex at sites of DNA damage (PMID: 27067600). In the presence of olaparib HPF1 binds with higher affinity to the PARP1-nucleosome complex. This effect is not seen for PARP2 despite the high similarity of these two proteins in the active site pocket (PMID: 33531508). Given the potency of talazoparib on PARP1 inhibition even in absence of HPF1, the effect of talazoparib for the HPF1-PARP1-nucleosome complex is difficult to discern (PMID: 33531508).
Cell line: HEK293T cells
Purification: anti tag coimmunoprecipitation; x-ray crystallography
Reference: PMID 27067600

Subunits (2):
- HPF1 (histone PARylation factor 1): Histone PARylation factor 1
- PARP1 (poly(ADP-ribose) polymerase 1): Poly [ADP-ribose] polymerase 1
